Organism: Homo sapiens

Regulation collected from pathway and interaction resources:
1. ACVR1 (Activin receptor type-1) acts on [this gene product] [HPRD, PhosphoPoint; PMID 15761153]
2. HECTD3 (E3 ubiquitin-protein ligase HECTD3) inhibits [this gene product] [SIGNOR; PMID 18821010]
3. TGFBR1 (TGF-beta receptor type-1) acts on [this gene product] [HPRD, PhosphoPoint; PMID 15761153]
4. AR (Androgen receptor) regulates transcription of [this gene product] [HTRIdb; PMID 20610535]
5. Binding partners, no direction known: CREB3 [HPRD, SPIKE; PMID 16189514]; JSRP1 [HuRI, IntAct; PMID 32296183]; NAPA [HINT, HPRD, SPIKE; PMID 10683148, 30833792, 33961781, 35271311, 16189514]; NAPG [HPRD, SPIKE; PMID 10683148, 16189514]; NSF [HINT, HPRD, SPIKE; PMID 20562859, 35271311, 10683148]; STX1A [HPRD, HuRI; PMID 11101518]; STX4 [HINT, HuRI, IntAct; PMID 33961781, 25416956, 32296183]; STX5 [HINT, HuRI, IntAct; PMID 33961781, 32296183]; STX7 [HINT, HPRD; PMID 33961781, 35271311, 12175335]; TMED8 [HuRI, IntAct; PMID 32296183]; VAMP5 [HINT, HuRI, IntAct; PMID 30833792, 33961781, 32296183]; VTI1B [HINT, HPRD, HuRI, IntAct, SPIKE; PMID 33961781, 35271311, 10683148, 11101518, 16189514, 21516116, 31515488, 32296183]

Intercellular roles and location: intracellular, transmembrane, transmembrane predicted

Target: STX8
Identifier: Q9UNK0
Protein name: Syntaxin-8